L-Threonine_biomass (cpd29814) in ModelSEED biochemistry

Formed in:
- L-Threonyl-tRNA(Thr) <=> tRNA(Thr) + L-Threonine_biomass (rxn31118)
- L-Threonine <=> L-Threonine_biomass (rxn34279)